Pathway figure: Signaling pathways regulating virulence of the chestnut blight fungus C
Paper: Signal Transduction Cascades Regulating Fungal  Development and Virulence. Klaus B. Lengeler, et al. Microbiol Mol Biol Rev. 2000 Dec;64(4):746-785. PMC99013, F17
Candidate Homo sapiens genes, from OCR of the figure and alias matching: ADCY1, ADCY2, ADCY3, ADCY5, ADCY6, ADCY7, ADCY8, ADCY9, ADCY4, ADCY10

Caption: Signaling pathways regulating virulence of the chestnut blight fungus C. parasitica; current model of the G protein signaling pathways that affect virulence and hypovirulence as a result of signal perturbation by HAV in C. parasitica. The Gα protein CPG-1 negatively regulates a putative adenylyl cyclase (AC), whereas the Gβ protein CPGB-1 and BDM-1 may function via a different pathway to regulate gene expression. HAV is hypothesized to function on G proteins or upstream targets.
